A compound

Properties
- Formula: C11H22O7P2
- Exact mass: 328.0841
- Mol weight: 328.24

Reactions
- S-Adenosyl-L-methionine + Geranyl diphosphate <=> S-Adenosyl-L-homocysteine + this compound (R09940, EC 2.1.1.255)
- this compound + H2O <=> 2-Methylisoborneol + Diphosphate (R09973, EC 4.2.3.118)

This compound is (E)-2-Methylgeranyl diphosphate.
KEGG compound C20235

Cross-references
- PubChem: 163311978
